Curated chemical-gene interactions, Comparative Toxicogenomics Database
Organism: organism not stated

The compound affects the activity of protein:
- AHR (PMID 22553215)

Interactions in context:
- the compound inhibits the reaction [IL1B protein results in increased expression of SAA1 mRNA] (PMID 20423157)

Compound: SGA 360 (MeSH C551534)
